Reaction: 3-Methyl-2-hydroxy-2,4-pentadienoate + benzoate = 3-Methyl-2-hydroxy-6-oxo-6-phenylhexa-2,4-dienoate + H2O
Not balanced or not checked.

The same reaction in each source database:
- SABIO-RK: H2O + 3-Methyl-2-hydroxy-6-oxo-6-phenylhexa-2,4-dienoate = Benzoate + 3-Methyl-2-hydroxy-2,4-pentadienoate

Names: 2,6-dioxo-6-phenylhexa-3-enoate hydrolase
EC numbers: 3.7.1.8 (2,6-dioxo-6-phenylhexa-3-enoate hydrolase)
Source identifiers: SABIO-RK 12341
MetaNetX MNXR131245
